CellML model, repository ModelEngineering/ExplorerSB: A Mathematical Model Of A Rabbit Sinoatrial Node Cell, 1994

Publication: PMID 8166247

This version of the model has been curated by Penny Noble and is known to run in COR and PCEnv to replicate the published results. Units have been checked and they are balanced.
ABSTRACT: A mathematical model for the electrophysiological responses of a rabbit sinoatrial node cell that is based on whole cell recordings from enzymatically isolated single pacemaker cells at 37 degrees C has been developed. The ion channels, Na(+)-K+ and Ca2+ pumps, and Na(+)-Ca2+ exchanger in the surface membrane (sarcolemma) are described using equations for these known currents in mammalian pacemaker cells. The extracellular environment is treated as a diffusion-limited space, and the myoplasm contains Ca(2+)-binding proteins (calmodulin and troponin). Original features of this model include 1) new equations for the hyperpolarization-activated inward current, 2) assessment of the role of the transient-type Ca2+ current during pacemaker depolarization, 3) inclusion of an Na+ current based on recent experimental data, and 4) demonstration of the possible influence of pump and exchanger currents and background currents on the pacemaker rate. This model provides acceptable fits to voltage-clamp and action potential data and can be used to seek biophysically based explanations of the electrophysiological activity in the rabbit sinoatrial node cell.
The original paper reference is cited below:
A mathematical model of a rabbit sinoatrial node cell, S.S. Demir, J.W. Clark, C.R. Murphey and W.R. Giles, 1994, American Journal of Physiology, 266, C832-C852. PubMed ID: 8166247

Component membrane
  values: V = -49.541 millivolt, R = 8314.47 joule per kilomole kelvin, T = 310 kelvin, F = 96485.3 coulomb per mole, Cm = 5.5e-05 microF
  d(V)/dtime = (-(i_Na + i_Ca_T + i_Ca_L + i_K + i_f + i_B + i_NaK + i_NaCa + i_Ca_P)) / Cm
Component sodium_current
  values: P_Na = 0.00344 mul per second
  i_Na = P_Na * m^3 * h1 * h2 * Na_c * V * F^2 / (R * T) * (exp((V - E_Na) * F / (R * T)) - 1) / (exp(V * F / (R * T)) - 1)
Component sodium_current_m_gate
  values: m = 0.250113
  alpha_m = (-824) * (V + 51.9) / (exp((V + 51.9) / (-8.9)) - 1)
  beta_m = 32960 * exp((V + 51.9) / (-8.9))
  m_infinity = alpha_m / (alpha_m + beta_m)
  tau_m = 1 / (alpha_m + beta_m) + 1.5e-05
  d(m)/dtime = (m_infinity - m) / tau_m
Component sodium_current_h_gate
  values: h1 = 0.0013869, h2 = 0.00206546
  alpha_h1 = 165 * exp((V + 101.3) / (-12.6))
  beta_h1 = 12360 / (320 * exp((V + 101.3) / (-12.6)) + 1)
  h1_infinity = alpha_h1 / (alpha_h1 + beta_h1)
  tau_h1 = 1 / (alpha_h1 + beta_h1)
  h2_infinity = h1_infinity
  tau_h2 = 20 * tau_h1
  d(h1)/dtime = (h1_infinity - h1) / tau_h1
  d(h2)/dtime = (h2_infinity - h2) / tau_h2
Component L_type_Ca_channel
  values: g_Ca_L = 0.02115 microS, E_Ca_L = 46.4 millivolt
  i_Ca_L = g_Ca_L * (f_L * d_L + 0.095 * d_L_infinity) * (V - E_Ca_L)
Component L_type_Ca_channel_d_gate
  values: d_L = 0.00257277
  alpha_d_L = (-28.39) * (V + 35) / (exp((V + 35) / (-2.5)) - 1) + (-84.9) * V / (exp((-0.208) * V) - 1)
  beta_d_L = 11.43 * (V - 5) / (exp(0.4 * (V - 5)) - 1)
  tau_d_L = 1 / (alpha_d_L + beta_d_L)
  d_L_infinity = 1 / (1 + exp((V + 14.1) / (-6)))
  d(d_L)/dtime = (d_L_infinity - d_L) / tau_d_L
Component L_type_Ca_channel_f_gate
  values: f_L = 0.98651
  alpha_f_L = 3.75 * (V + 28) / (exp((V + 28) / 4) - 1)
  beta_f_L = 30 / (1 + exp((V + 28) / (-4)))
  tau_f_L = 1 / (alpha_f_L + beta_f_L)
  f_L_infinity = 1 / (1 + exp((V + 30) / 5))
  d(f_L)/dtime = (f_L_infinity - f_L) / tau_f_L
Component T_type_Ca_channel
  values: g_Ca_T = 0.02521 microS, E_Ca_T = 45 millivolt
  i_Ca_T = g_Ca_T * d_T * f_T * (V - E_Ca_T)
Component T_type_Ca_channel_d_gate
  values: d_T = 0.0201211
  alpha_d_T = 1068 * exp((V + 26.3) / 30)
  beta_d_T = 1068 * exp((V + 26.3) / (-30))
  tau_d_T = 1 / (alpha_d_T + beta_d_T)
  d_T_infinity = 1 / (1 + exp((V + 26.3) / (-6)))
  d(d_T)/dtime = (d_T_infinity - d_T) / tau_d_T
Component T_type_Ca_channel_f_gate
  values: f_T = 0.194511
  alpha_f_T = 15.3 * exp((V + 61.7) / (-83.3))
  beta_f_T = 15 * exp((V + 61.7) / 15.38)
  tau_f_T = 1 / (alpha_f_T + beta_f_T)
  f_T_infinity = 1 / (1 + exp((V + 61.7) / 5.6))
  d(f_T)/dtime = (f_T_infinity - f_T) / tau_f_T
Component delayed_rectifying_potassium_current
  g_K = 0.00693 * (K_b / 1)^0.59
  i_K = g_K * P_a * P_i * (V - E_K)
Component delayed_rectifying_potassium_current_P_a_gate
  values: P_a = 0.0230228
  P_a_infinity = 1 / (1 + exp((V + 5.1) / (-7.4)))
  tau_P_a = 1 / (17 * exp(0.0398 * V) + 2.11 * exp((-0.051) * V))
  d(P_a)/dtime = (P_a_infinity - P_a) / tau_P_a
Component delayed_rectifying_potassium_current_P_i_gate
  values: P_i = 0.377773
  alpha_P_i = 100 * exp((-0.0183) * V)
  beta_P_i = 656 * exp(0.00942 * V)
  d(P_i)/dtime = alpha_P_i * (1 - P_i) - beta_P_i * P_i
Component linear_background_current
  values: g_B_Na = 0.00016 microS, g_B_Ca = 3.64e-05 microS, g_B_K = 6.94e-05 microS
  i_B_Na = g_B_Na * (V - E_Na)
  i_B_Ca = g_B_Ca * (V - E_Ca)
  i_B_K = g_B_K * (V - E_K)
  i_B = i_B_Na + i_B_Ca + i_B_K
Component hyperpolarisation_activated_current
  values: g_f_Na = 0.0067478 microS, g_f_K = 0.0128821 microS
  i_f_Na = g_f_Na * y^2 * (V - 75)
  i_f_K = g_f_K * y^2 * (V + 85)
  i_f = i_f_Na + i_f_K
Component hyperpolarisation_activated_current_y_gate
  values: y = 0.0922778
  y_infinity = 1 / (1 + exp((V + 72.2) / 9))
  tau_y = 1 / (1.6483 * exp((V + 54.06) / (-24.33)) + 14.0106 / (0.7 + exp((V + 60) / (-5.5))))
  d(y)/dtime = (y_infinity - y) / tau_y
Component sodium_potassium_pump
  values: K_m_Na = 5.46 millimolar, K_m_K = 0.621 millimolar, i_NaK_max = 0.2192 nanoA
  i_NaK = i_NaK_max * (Na_i / (K_m_Na + Na_i))^3 * (K_c / (K_m_K + K_c))^2 * 1.6 / (1.5 + exp((V + 60) / (-40)))
Component calcium_pump_current
  values: i_Ca_P_max = 0.02869 nanoA
  i_Ca_P = i_Ca_P_max * Ca_i / (Ca_i + 0.0004)
Component sodium_calcium_pump
  values: K_NaCa = 1.248e-05 nanoA, d_NaCa = 0.0001, gamma = 0.5
  i_NaCa = K_NaCa * (Na_i^3 * Ca_c * exp(0.03743 * V * gamma) - Na_c^3 * Ca_i * exp(0.03743 * V * (gamma - 1))) / (1 + d_NaCa * (Ca_i * Na_c^3 + Ca_c * Na_i^3))
Component intracellular_concentrations_and_buffer_equations
  values: Na_i = 9.70162 millimolar, Ca_i = 0.000378702 millimolar, K_i = 140.735 millimolar, Ca_Calmod = 0.141168, Ca_Trop = 0.073314, Ca_Mg_Trop = 0.761855, Mg_Mg_Trop = 0.209705, Mg_i = 2.5 millimolar
  V_i = 0.465 * Vol
  phi_C = 129000 * Ca_i * (1 - Ca_Calmod) - 307 * Ca_Calmod
  d(Ca_Calmod)/dtime = phi_C
  phi_TC = 50500 * Ca_i * (1 - Ca_Trop) - 252 * Ca_Trop
  d(Ca_Trop)/dtime = phi_TC
  phi_TMgC = 129000 * Ca_i * (1 - (Ca_Mg_Trop + Mg_Mg_Trop)) - 4.25 * Ca_Mg_Trop
  d(Ca_Mg_Trop)/dtime = phi_TMgC
  phi_TMgM = 1290 * Mg_i * (1 - (Ca_Mg_Trop + Mg_Mg_Trop)) - 429 * Mg_Mg_Trop
  d(Mg_Mg_Trop)/dtime = phi_TMgM
  F_C = 0.09 * phi_C
  F_TC = 0.031 * phi_TC
  F_TMgC = 0.062 * phi_TMgC
  phi_B = F_C + F_TC + F_TMgC
  d(Na_i)/dtime = (-(3 * i_NaK + 3 * i_NaCa + i_B_Na + i_f_Na + i_Na)) / (F * V_i)
  d(K_i)/dtime = (2 * i_NaK - (i_K + i_f_K + i_B_K)) / (F * V_i)
  d(Ca_i)/dtime = (2 * i_NaCa + i_rel - (i_Ca_L + i_Ca_T + i_Ca_P + i_B_Ca + i_up)) / (2 * V_i * F) - phi_B
Component cleft_space_equations
  values: Na_c = 139.999 millimolar, Ca_c = 2.00474 millimolar, K_c = 5.38901 millimolar, K_b = 5.4 millimolar, Na_b = 140 millimolar, Ca_b = 2 millimolar, Vol = 3.497e-06 microLitre, tau_p = 0.01 second
  V_c = 0.136 * Vol
  d(Na_c)/dtime = (Na_b - Na_c) / tau_p + (i_Na + 3 * i_NaCa + 3 * i_NaK + i_B_Na + i_f_Na) / (F * V_c)
  d(K_c)/dtime = (K_b - K_c) / tau_p + ((-2) * i_NaK + i_K + i_B_K + i_f_K) / (F * V_c)
  d(Ca_c)/dtime = (Ca_b - Ca_c) / tau_p + ((-2) * i_NaCa + i_Ca_L + i_Ca_T + i_Ca_P + i_B_Ca) / (2 * F * V_c)
Component SR_Ca_uptake_and_release
  values: Ca_up = 16.9531 millimolar, Ca_rel = 16.8502 millimolar, alpha_up = 0.08 nanoA, beta_up = 0.072 nanoA, alpha_rel = 0.5 nanoA per millimolar, k_cyca = 5e-05 millimolar, k_xcs = 0.9, k_SRCa = 22 millimolar, k_rel = 0.004 millimolar, Ca_Calse = 0.952873, F1 = 0.113325, F2 = 0.000759421, F3 = 0.885915
  V_up = 0.01166 * V_i
  V_rel = 0.001296 * V_i
  r_act = 240 * exp((V - 40) * 0.08) + 240 * (Ca_i / (Ca_i + k_rel))^4
  r_inact = 40 + 240 * (Ca_i / (Ca_i + k_rel))^4
  phi_Calse = 770 * Ca_rel * (1 - Ca_Calse) - 641 * Ca_Calse
  d(Ca_Calse)/dtime = phi_Calse
  d(F1)/dtime = 0.96 * F3 - r_act * F1
  d(F2)/dtime = r_act * F1 - r_inact * F2
  d(F3)/dtime = r_inact * F2 - 0.96 * F3
  K1 = k_cyca * k_xcs / k_SRCa
  K2 = Ca_i + Ca_up * K1 + k_cyca * k_xcs + k_cyca
  i_up = (alpha_up * Ca_i - beta_up * Ca_up * K1) / K2
  i_rel = alpha_rel * (F2 / (F2 + 0.25))^2 * Ca_rel
  i_tr = (Ca_up - Ca_rel) * 2 * F * V_up / 0.06418
  d(Ca_up)/dtime = (i_up - i_tr) / (2 * V_up * F)
  d(Ca_rel)/dtime = (i_tr - i_rel) / (2 * V_rel * F) - 11.48 * phi_Calse
Component reversal_potentials
  E_Na = R * T / F * ln(Na_c / Na_i)
  E_K = R * T / F * ln(K_c / K_i)
  E_Ca = 0.5 * R * T / F * ln(Ca_c / Ca_i)